Pathway: nitrate reduction (assimilation)
Organism: Neurospora crassa (strain ATCC 24698 / 74-OR23-1A / CBS 708.71 / DSM 1257 / FGSC 987)

Class: Nitrogen metabolism

Member: Nitrate reductase [NADPH], gene nit-3, UniProt P08619, EC 1.7.1.3
  nitrite + NADP(+) + H2O = nitrate + NADPH + H(+) [RHEA:19061]
  Cofactors: FAD, heme, Mo-molybdopterin
  Function: Nitrate reductase is a key enzyme involved in the first step of nitrate assimilation in plants, fungi and bacteria.
Member: Nitrite reductase [NAD(P)H], gene nit-6, UniProt P38681, EC 1.7.1.4
  NH4(+) + 3 NADP(+) + 2 H2O = nitrite + 3 NADPH + 5 H(+) [RHEA:24632]
  NH4(+) + 3 NAD(+) + 2 H2O = nitrite + 3 NADH + 5 H(+) [RHEA:24628]
  Cofactors: siroheme, [4Fe-4S] cluster, FAD, [2Fe-2S] cluster
